Lipa mouse PMID:24287405
GO-CAM causal activity model. Organism: Mus musculus.
Gene products: Lipa

Activities:
1. activity of Lipa [PMID 24287405]
   occurs in: bone marrow [PMID 24287405]
   is causally upstream of or within myeloid cell differentiation [PMID 24287405]
2. activity of Lipa [PMID 24287405]
   occurs in: bone marrow [PMID 24287405]
   is causally upstream of or within gene expression [PMID 24287405]
3. activity of Lipa [PMID 24287405]
   occurs in: bone marrow [PMID 24287405]
   is causally upstream of or within common myeloid progenitor cell proliferation [PMID 24287405]
4. activity of Lipa [PMID 24287405]
   occurs in: bone marrow [PMID 24287405]
   is causally upstream of or within myeloid cell apoptotic process [PMID 24287405]
5. activity of Lipa [PMID 24287405]
   occurs in: bone marrow [PMID 24287405]
   is causally upstream of or within ATP biosynthetic process [PMID 24287405]
6. activity of Lipa [PMID 24287405]
   occurs in: bone marrow [PMID 24287405]
   is causally upstream of or within mitotic cell cycle [PMID 24287405]
7. activity of Lipa [PMID 24287405]
   is causally upstream of or within TOR signaling [PMID 24287405]
8. activity of Lipa [PMID 24287405]
   is causally upstream of or within T cell proliferation [PMID 24287405]
9. activity of Lipa [PMID 24287405]
   is causally upstream of or within reactive oxygen species biosynthetic process [PMID 24287405]
10. activity of Lipa [PMID 24287405]
   is causally upstream of or within regulation of mitochondrial membrane potential [PMID 24287405]